MNXR116785: RXN-11213.c

Reaction: hydrogencarbonate (MNXM1094693) + NADH (MNXM10) + propanoyl-CoA (MNXM1364266) + H(+) (MNXM1) = (S)-2-methyl-3-oxopropanoate (MNXM1105058) + CoA (MNXM727276) + NAD(+) (MNXM8) + H2O (WATER)
Mass and charge balanced.
Compounds:
- hydrogencarbonate (MNXM1094693; chebi:17544), CHO3, charge -1, SMILES [H]OC(=O)[O-]
- NADH (MNXM10; chebi:57945), C21H27N7O14P2, charge -2, SMILES NC(=O)C1=CN([C@@H]2O[C@H](COP(=O)([O-])OP(=O)([O-])OC[C@H]3O[C@@H](N4C=NC5=C4N=CN=C5N)[C@H](O)[C@@H]3O)[C@@H](O)[C@H]2O)C=CC1
- propanoyl-CoA (MNXM1364266; chebi:57392), C24H36N7O17P3S, charge -4, SMILES CCC(=O)SCCNC(=O)CCNC(=O)[C@H](O)C(C)(C)COP(=O)([O-])OP(=O)([O-])OC[C@H]1O[C@@H](N2C=NC3=C2N=CN=C3N)[C@H](O)[C@@H]1OP(=O)([O-])[O-]
- H(+) (MNXM1; mnx:PROTON), H, charge 1, SMILES [H+]
- (S)-2-methyl-3-oxopropanoate (MNXM1105058; chebi:62413), C4H5O3, charge -1, SMILES C[C@@H](C=O)C(=O)[O-]
- CoA (MNXM727276; chebi:57287), C21H32N7O16P3S, charge -4, SMILES CC(C)(COP(=O)([O-])OP(=O)([O-])OC[C@H]1O[C@@H](N2C=NC3=C2N=CN=C3N)[C@H](O)[C@@H]1OP(=O)([O-])[O-])[C@@H](O)C(=O)NCCC(=O)NCCS
- NAD(+) (MNXM8; chebi:57540), C21H26N7O14P2, charge -1, SMILES NC(=O)C1=CC=C[N+]([C@@H]2O[C@H](COP(=O)([O-])OP(=O)([O-])OC[C@H]3O[C@@H](N4C=NC5=C4N=CN=C5N)[C@H](O)[C@@H]3O)[C@@H](O)[C@H]2O)=C1
- H2O (WATER; mnx:WATER), H2O, charge 0, SMILES [H]O[H]
EC numbers: 1.2.1.27 (methylmalonate-semialdehyde dehydrogenase (CoA acylating))

The same reaction in each source database:
- MetaCyc RXN-11213: (S)-methylmalonate-semialdehyde + coenzyme A + NAD+ + H2O => propanoyl-CoA + hydrogen carbonate + NADH + H+
- Rhea 76627: (S)-2-methyl-3-oxopropanoate + NAD(+) + CoA + H2O = propanoyl-CoA + hydrogencarbonate + NADH + H(+)
- ModelSEED rxn17201 (RXN-11213.c): H2O + NAD + CoA + (S)-Methylmalonate semialdehyde = NADH + H+ + Propionyl-CoA + H2CO3
